Dact2 (MGI:MGI:1920347)
Organism: Mus musculus
Type: Gene Ontology causal activity model

Annotated activities:
- Dact2 acts causally upstream of or within hematopoietic progenitor cell differentiation [genetic interaction: PMID 24029230]
Other statements:
- Dact2 (located in mitochondrion) [high throughput direct assay: PMID 18614015]